Pathway figure: MAP3K4 promotes fetal and placental growth by controlling the receptor tyrosine kinases IGF1R/IR and Akt signaling pathway
Paper: MAP3K4 promotes fetal and placental growth by controlling the receptor tyrosine kinases IGF1R/IR and Akt signaling pathway. Charles H. Perry, et al. J Biol Chem. 2022 Sep;298(9):102310. PMC9463538, F12
Text mining of the figure suggests these Homo sapiens genes: MAP3K4, HDAC6, PDK1
Text mining of the figure suggests these Mus musculus genes: Tswt, Map3k4, Hdac6, Pdk1, Igf1r

Caption: MAP3K4 regulates the expression and phosphorylation of key components of the IGF1R signaling axis by controlling the expression of Igf1r. MAP3K4 promotes Igf1r transcript expression through CBP activation in TSWT cells. Localized to the cell surface, IGF1R is autophosphorylated upon ligand stimulation. Activation of the receptor induces the phosphorylation of downstream signaling components PDK1 and Akt, promoting placental and embryonic growth. In TSKI cells, Igf1r transcript is repressed because of reduced CBP activity and increased HDAC6 expression and activity. Reduced IGF1R expression from MAP3K4 kinase inactivation impairs IGF1R activation of the Akt pathway. Disruption of the IGF1R/IR and Akt signaling pathway because of MAP3K4 kinase inactivation results in placental insufficiency and FGR. Akt, protein kinase B; CBP, CREB-binding protein; FGR, fetal growth restriction; HDAC6, histone deacetylase 6; IGF1R, insulin-like growth factor 1 receptor; MAP3K4, mitogen-activated protein kinase kinase kinase 4; PDK1, 3-phosphoinositide-dependent protein kinase 1; TS, trophoblast stem.
